5-hydroxykynuramine
Azumapecten farreri, Comparative Toxicogenomics Database, MeSH C001402

Effects on cell and tissue processes:
- [sodium arsenate affects amine metabolic process] which results in decreased abundance of 5-hydroxykynuramine, in Gills (PMID 36459772)
